'GDSL' lipolytic enzyme
Organism: Homo sapiens
Source: UniProt family, family

Members (4):
- IAH1, PAFAH1B2, PAFAH1B3, PLB1